ZDB-PUB-190811-3 ybx1
GO-CAM causal activity model. Organism: Danio rerio.
Gene products: pabpc1a, ybx1

Activities:
1. methyl-CpG binding, enabled by ybx1 [direct assay: PMID 31399345]

2. protein binding, enabled by ybx1 [physical interaction: PMID 31399345]

3. protein binding, enabled by pabpc1a [physical interaction: PMID 31399345]